In silico drug repurposing against SARS-CoV-2 using an integrative transcriptomic profiling approach: Hydrocortisone and Benzhydrocodone as potential drug candidates against COVID-19
In silico drug repurposing against SARS-CoV-2 using an integrative transcriptomic profiling approach: Hydrocortisone and Benzhydrocodone as potential drug candidates against COVID-19. SeyedehMozhdeh Mirmohammadi, et al. Infect Genet Evol. 2022 Sep;103:105318-105318. PMC9212771, F6

Pathway of COVID-19 represented in KEGG. Common up-regulated genes were located in the proposed pathway of COVID-19 using KEGG mapper online tool. Colored genes are shown to be significantly up-regulated in our study and intensity of color shows the Log2 FC. Red shows the highest and yellow shows the lowest Log2 FC. (For interpretation of the references to color in this figure legend, the reader is referred to the web version of this article.)

Possible Homo sapiens genes, matched automatically to the figure's text: PEPE, C3, SP1, 100187907, LAP, BAD, OBI1, LIF
Possible Mus musculus genes, matched automatically to the figure's text: ap, Sars2, Gig, ci, Ng, cy, C3, Spl, Sp1, act, Bad, Obi1, Lif, cla, Wo, Tal, Ad, Nel1, fa
